Organism: Homo sapiens

Regulation collected from pathway and interaction resources:
- Binding partners, no direction known: AGTPBP1 [HPRD, SPIKE; PMID 16713569]

Intercellular roles and location: intracellular, transmembrane

Target: NYNRIN
Identifier: Q9P2P1
Protein name: Protein NYNRIN